PPP3R2
Organism: Homo sapiens
Identifier: Q96LZ3
Protein name: Calcineurin subunit B type 2

Regulation collected from pathway and interaction resources:
Signalling regulators without a cited paper, each activates PPP3R2: CALM1, CALM2, CALM3, CALML3, CALML5, CALML6, PLCG1, PLCG2 [Wang]; IGF1R, KRIT1, MEF2D [Cui2007, Wang]
Signalling regulators without a cited paper, each inhibits PPP3R2: MARCKS [Cui2007, Wang]
E2F4 (Transcription factor E2F4) regulates transcription of PPP3R2 [HTRIdb; PMID 17531812]
Binding partners, no direction known: PPP3CA [HINT, HuRI; PMID 33961781]

Intercellular roles and location: intracellular